A compound

## Properties
  Formula: C10H18N4O6
  Exact mass: 290.1226
  Mol weight: 290.27

## Reactions
  this compound <=> Fumarate + L-Arginine (R01086, EC 4.3.2.1)
  ATP + L-Citrulline + L-Aspartate <=> AMP + Diphosphate + this compound (R01954, EC 6.3.4.5)

## Pathways
  Arginine biosynthesis (map00220)
  Alanine, aspartate and glutamate metabolism (map00250)
  Metabolic pathways (map01100)
  Biosynthesis of secondary metabolites (map01110)
  Biosynthesis of amino acids (map01230)

## Modules
  Urea cycle (M00029)
  Arginine biosynthesis, ornithine => arginine (M00844)
  Arginine biosynthesis, glutamate => acetylcitrulline => arginine (M00845)
  Ornithine-ammonia cycle (M00978)

## Classification
  Compounds with biological roles > Peptides > Amino acids > Other amino acids

The compound described above: N-(L-Arginino)succinate
KEGG compound C03406
Also called: 2-(Nomega-L-Arginino)succinate; L-Argininosuccinate; L-Argininosuccinic acid; L-Arginosuccinic acid

## Cross-references
  CAS: 2387-71-5
  PubChem: 6235
  KNApSAcK: C00019688
  NIKKAJI: J37.380J
